diisononyl phthalate (part 6 of 8)
Mus musculus, Comparative Toxicogenomics Database, MeSH C012125

- [diethyl phthalate co-treated with Diethylhexyl Phthalate co-treated with diisononyl phthalate co-treated with Dibutyl Phthalate co-treated with diisobutyl phthalate co-treated with butylbenzyl phthalate] affects the expression of RARG mRNA (PMID 39150890)
- [diethyl phthalate co-treated with Diethylhexyl Phthalate co-treated with Dibutyl Phthalate co-treated with diisobutyl phthalate co-treated with diisononyl phthalate co-treated with butylbenzyl phthalate] results in decreased secretion of RARRES2 protein (PMID 38954831)
- [diethyl phthalate co-treated with Diethylhexyl Phthalate co-treated with diisononyl phthalate co-treated with Dibutyl Phthalate co-treated with diisobutyl phthalate co-treated with butylbenzyl phthalate] affects the expression of RASGEF1B mRNA (PMID 39150890)
- [diethyl phthalate co-treated with Diethylhexyl Phthalate co-treated with diisononyl phthalate co-treated with Dibutyl Phthalate co-treated with diisobutyl phthalate co-treated with butylbenzyl phthalate] affects the expression of RASL11B mRNA (PMID 39150890)
- [diethyl phthalate co-treated with Diethylhexyl Phthalate co-treated with Dibutyl Phthalate co-treated with diisobutyl phthalate co-treated with diisononyl phthalate co-treated with butylbenzyl phthalate] results in decreased secretion of RBP4 protein (PMID 38954831)
- [diethyl phthalate co-treated with Diethylhexyl Phthalate co-treated with diisononyl phthalate co-treated with Dibutyl Phthalate co-treated with diisobutyl phthalate co-treated with butylbenzyl phthalate] affects the expression of RBPMS mRNA (PMID 39150890)
- [diethyl phthalate co-treated with Diethylhexyl Phthalate co-treated with diisononyl phthalate co-treated with Dibutyl Phthalate co-treated with diisobutyl phthalate co-treated with butylbenzyl phthalate] affects the expression of RCAN2 mRNA (PMID 39150890)
- [2-(1,3-dimethyl-2,6-dioxo-1,2,3,6-tetrahydro-7H-purin-7-yl)-N-(4-isopropylphenyl)acetamide co-treated with diisononyl phthalate] promotes the reaction [Fluorescein-5-isothiocyanate results in increased phosphorylation of RELA protein] (PMID 28240277)
- diisononyl phthalate promotes the reaction [Fluorescein-5-isothiocyanate results in increased phosphorylation of RELA protein] (PMID 27863430, 28240277)
- pyrrolidine dithiocarbamic acid inhibits the reaction [diisononyl phthalate promotes the reaction [Fluorescein-5-isothiocyanate results in increased phosphorylation of RELA protein]] (PMID 27863430)
- [diethyl phthalate co-treated with Diethylhexyl Phthalate co-treated with diisononyl phthalate co-treated with Dibutyl Phthalate co-treated with diisobutyl phthalate co-treated with butylbenzyl phthalate] affects the expression of RETSAT mRNA (PMID 39150890)
- [diethyl phthalate co-treated with Diethylhexyl Phthalate co-treated with diisononyl phthalate co-treated with Dibutyl Phthalate co-treated with diisobutyl phthalate co-treated with butylbenzyl phthalate] affects the expression of RGS2 mRNA (PMID 39150890)
- [diethyl phthalate co-treated with Diethylhexyl Phthalate co-treated with diisononyl phthalate co-treated with Dibutyl Phthalate co-treated with diisobutyl phthalate co-treated with butylbenzyl phthalate] affects the expression of RGS4 mRNA (PMID 39150890)
- [diethyl phthalate co-treated with Diethylhexyl Phthalate co-treated with diisononyl phthalate co-treated with Dibutyl Phthalate co-treated with diisobutyl phthalate co-treated with butylbenzyl phthalate] affects the expression of RHOX12 mRNA (PMID 39150890)
- [diethyl phthalate co-treated with Diethylhexyl Phthalate co-treated with diisononyl phthalate co-treated with Dibutyl Phthalate co-treated with diisobutyl phthalate co-treated with butylbenzyl phthalate] affects the expression of RNF125 mRNA (PMID 39150890)
- [diethyl phthalate co-treated with Diethylhexyl Phthalate co-treated with diisononyl phthalate co-treated with Dibutyl Phthalate co-treated with diisobutyl phthalate co-treated with butylbenzyl phthalate] affects the expression of RNF145 mRNA (PMID 39150890)
- [diethyl phthalate co-treated with Diethylhexyl Phthalate co-treated with diisononyl phthalate co-treated with Dibutyl Phthalate co-treated with diisobutyl phthalate co-treated with butylbenzyl phthalate] affects the expression of RRAS2 mRNA (PMID 39150890)
- [diethyl phthalate co-treated with Diethylhexyl Phthalate co-treated with diisononyl phthalate co-treated with Dibutyl Phthalate co-treated with diisobutyl phthalate co-treated with butylbenzyl phthalate] affects the expression of SAA3 mRNA (PMID 39150890)
- [diethyl phthalate co-treated with Diethylhexyl Phthalate co-treated with diisononyl phthalate co-treated with Dibutyl Phthalate co-treated with diisobutyl phthalate co-treated with butylbenzyl phthalate] affects the expression of SAMD4B mRNA (PMID 39150890)
- [diethyl phthalate co-treated with Diethylhexyl Phthalate co-treated with diisononyl phthalate co-treated with Dibutyl Phthalate co-treated with diisobutyl phthalate co-treated with butylbenzyl phthalate] affects the expression of SCARA5 mRNA (PMID 39150890)
- [bisphenol A co-treated with Diethylhexyl Phthalate co-treated with Dibutyl Phthalate co-treated with butylbenzyl phthalate co-treated with diethyl phthalate co-treated with di-n-octyl phthalate co-treated with diisodecyl phthalate co-treated with diisononyl phthalate] results in increased expression of SCD1 mRNA (PMID 35739755)
- [diethyl phthalate co-treated with Diethylhexyl Phthalate co-treated with diisononyl phthalate co-treated with Dibutyl Phthalate co-treated with diisobutyl phthalate co-treated with butylbenzyl phthalate] affects the expression of SCD4 mRNA (PMID 39150890)
- [diethyl phthalate co-treated with Diethylhexyl Phthalate co-treated with diisononyl phthalate co-treated with Dibutyl Phthalate co-treated with diisobutyl phthalate co-treated with butylbenzyl phthalate] affects the expression of SCG5 mRNA (PMID 39150890)
- [diethyl phthalate co-treated with Diethylhexyl Phthalate co-treated with diisononyl phthalate co-treated with Dibutyl Phthalate co-treated with diisobutyl phthalate co-treated with butylbenzyl phthalate] affects the expression of SELENOP mRNA (PMID 39150890)
- [diethyl phthalate co-treated with Diethylhexyl Phthalate co-treated with diisononyl phthalate co-treated with Dibutyl Phthalate co-treated with diisobutyl phthalate co-treated with butylbenzyl phthalate] affects the expression of SEMA7A mRNA (PMID 39150890)
- [diethyl phthalate co-treated with Diethylhexyl Phthalate co-treated with diisononyl phthalate co-treated with Dibutyl Phthalate co-treated with diisobutyl phthalate co-treated with butylbenzyl phthalate] affects the expression of SERPINB1A mRNA (PMID 39150890)
- [diethyl phthalate co-treated with Diethylhexyl Phthalate co-treated with diisononyl phthalate co-treated with Dibutyl Phthalate co-treated with diisobutyl phthalate co-treated with butylbenzyl phthalate] affects the expression of SERPINB6B mRNA (PMID 39150890)
- [diethyl phthalate co-treated with Diethylhexyl Phthalate co-treated with diisononyl phthalate co-treated with Dibutyl Phthalate co-treated with diisobutyl phthalate co-treated with butylbenzyl phthalate] affects the expression of SERPINB9E mRNA (PMID 39150890)
- [diethyl phthalate co-treated with Diethylhexyl Phthalate co-treated with Dibutyl Phthalate co-treated with diisobutyl phthalate co-treated with diisononyl phthalate co-treated with butylbenzyl phthalate] results in decreased secretion of SERPINF1 protein (PMID 38954831)
- [diethyl phthalate co-treated with Diethylhexyl Phthalate co-treated with diisononyl phthalate co-treated with Dibutyl Phthalate co-treated with diisobutyl phthalate co-treated with butylbenzyl phthalate] affects the expression of SERPINF1 mRNA (PMID 39150890)
- [diethyl phthalate co-treated with Diethylhexyl Phthalate co-treated with diisononyl phthalate co-treated with Dibutyl Phthalate co-treated with diisobutyl phthalate co-treated with butylbenzyl phthalate] affects the expression of SFRP1 mRNA (PMID 39150890)
- [diethyl phthalate co-treated with Diethylhexyl Phthalate co-treated with diisononyl phthalate co-treated with Dibutyl Phthalate co-treated with diisobutyl phthalate co-treated with butylbenzyl phthalate] affects the expression of SFRP2 mRNA (PMID 39150890)
- [diethyl phthalate co-treated with Diethylhexyl Phthalate co-treated with diisononyl phthalate co-treated with Dibutyl Phthalate co-treated with diisobutyl phthalate co-treated with butylbenzyl phthalate] affects the expression of SH3BP4 mRNA (PMID 39150890)
- [diethyl phthalate co-treated with Diethylhexyl Phthalate co-treated with diisononyl phthalate co-treated with Dibutyl Phthalate co-treated with diisobutyl phthalate co-treated with butylbenzyl phthalate] affects the expression of SH3BP5 mRNA (PMID 39150890)
- [diethyl phthalate co-treated with Diethylhexyl Phthalate co-treated with diisononyl phthalate co-treated with Dibutyl Phthalate co-treated with diisobutyl phthalate co-treated with butylbenzyl phthalate] affects the expression of SH3BP5L mRNA (PMID 39150890)
- [diethyl phthalate co-treated with Diethylhexyl Phthalate co-treated with diisononyl phthalate co-treated with Dibutyl Phthalate co-treated with diisobutyl phthalate co-treated with butylbenzyl phthalate] affects the expression of SIK1 mRNA (PMID 39150890)
- [diethyl phthalate co-treated with Diethylhexyl Phthalate co-treated with diisononyl phthalate co-treated with Dibutyl Phthalate co-treated with diisobutyl phthalate co-treated with butylbenzyl phthalate] results in increased expression of SIX1 mRNA (PMID 40323316)
- [diethyl phthalate co-treated with Diethylhexyl Phthalate co-treated with diisononyl phthalate co-treated with Dibutyl Phthalate co-treated with diisobutyl phthalate co-treated with butylbenzyl phthalate] affects the expression of SIX4 mRNA (PMID 39150890)
- [diethyl phthalate co-treated with Diethylhexyl Phthalate co-treated with diisononyl phthalate co-treated with Dibutyl Phthalate co-treated with diisobutyl phthalate co-treated with butylbenzyl phthalate] affects the expression of SLAIN1 mRNA (PMID 39150890)
- [diethyl phthalate co-treated with Diethylhexyl Phthalate co-treated with diisononyl phthalate co-treated with Dibutyl Phthalate co-treated with diisobutyl phthalate co-treated with butylbenzyl phthalate] affects the expression of SLC12A2 mRNA (PMID 39150890)
- [diethyl phthalate co-treated with Diethylhexyl Phthalate co-treated with diisononyl phthalate co-treated with Dibutyl Phthalate co-treated with diisobutyl phthalate co-treated with butylbenzyl phthalate] affects the expression of SLC12A7 mRNA (PMID 39150890)
- [diethyl phthalate co-treated with Diethylhexyl Phthalate co-treated with diisononyl phthalate co-treated with Dibutyl Phthalate co-treated with diisobutyl phthalate co-treated with butylbenzyl phthalate] affects the expression of SLC13A5 mRNA (PMID 39150890)
- [diethyl phthalate co-treated with Diethylhexyl Phthalate co-treated with diisononyl phthalate co-treated with Dibutyl Phthalate co-treated with diisobutyl phthalate co-treated with butylbenzyl phthalate] affects the expression of SLC16A3 mRNA (PMID 39150890)
- [diethyl phthalate co-treated with Diethylhexyl Phthalate co-treated with diisononyl phthalate co-treated with Dibutyl Phthalate co-treated with diisobutyl phthalate co-treated with butylbenzyl phthalate] affects the expression of SLC16A6 mRNA (PMID 39150890)
- [bisphenol A co-treated with Diethylhexyl Phthalate co-treated with diethyl phthalate co-treated with diisononyl phthalate co-treated with di-n-octyl phthalate co-treated with Dibutyl Phthalate co-treated with butylbenzyl phthalate co-treated with diisodecyl phthalate] results in decreased expression of SLC1A5 mRNA (PMID 37364641)
- [diethyl phthalate co-treated with Diethylhexyl Phthalate co-treated with diisononyl phthalate co-treated with Dibutyl Phthalate co-treated with diisobutyl phthalate co-treated with butylbenzyl phthalate] affects the expression of SLC1A6 mRNA (PMID 39150890)
- [diethyl phthalate co-treated with Diethylhexyl Phthalate co-treated with diisononyl phthalate co-treated with Dibutyl Phthalate co-treated with diisobutyl phthalate co-treated with butylbenzyl phthalate] affects the expression of SLC20A1 mRNA (PMID 39150890)
- [diethyl phthalate co-treated with Diethylhexyl Phthalate co-treated with diisononyl phthalate co-treated with Dibutyl Phthalate co-treated with diisobutyl phthalate co-treated with butylbenzyl phthalate] affects the expression of SLC24A3 mRNA (PMID 39150890)
- [diethyl phthalate co-treated with Diethylhexyl Phthalate co-treated with diisononyl phthalate co-treated with Dibutyl Phthalate co-treated with diisobutyl phthalate co-treated with butylbenzyl phthalate] affects the expression of SLC25A15 mRNA (PMID 39150890)
- [diethyl phthalate co-treated with Diethylhexyl Phthalate co-treated with diisononyl phthalate co-treated with Dibutyl Phthalate co-treated with diisobutyl phthalate co-treated with butylbenzyl phthalate] affects the expression of SLC25A51 mRNA (PMID 39150890)
- [diethyl phthalate co-treated with Diethylhexyl Phthalate co-treated with diisononyl phthalate co-treated with Dibutyl Phthalate co-treated with diisobutyl phthalate co-treated with butylbenzyl phthalate] affects the expression of SLC27A1 mRNA (PMID 39150890)
- [diethyl phthalate co-treated with Diethylhexyl Phthalate co-treated with diisononyl phthalate co-treated with Dibutyl Phthalate co-treated with diisobutyl phthalate co-treated with butylbenzyl phthalate] affects the expression of SLC27A6 mRNA (PMID 39150890)
- [bisphenol A co-treated with Diethylhexyl Phthalate co-treated with diethyl phthalate co-treated with diisononyl phthalate co-treated with di-n-octyl phthalate co-treated with Dibutyl Phthalate co-treated with butylbenzyl phthalate co-treated with diisodecyl phthalate] results in decreased expression of SLC2A1 mRNA (PMID 37364641)
- [bisphenol A co-treated with Diethylhexyl Phthalate co-treated with Dibutyl Phthalate co-treated with butylbenzyl phthalate co-treated with diethyl phthalate co-treated with di-n-octyl phthalate co-treated with diisodecyl phthalate co-treated with diisononyl phthalate] results in increased expression of SLC2A2 mRNA (PMID 35739755)
- [bisphenol A co-treated with Diethylhexyl Phthalate co-treated with diethyl phthalate co-treated with diisononyl phthalate co-treated with di-n-octyl phthalate co-treated with Dibutyl Phthalate co-treated with butylbenzyl phthalate co-treated with diisodecyl phthalate] results in decreased expression of SLC2A3 protein (PMID 37364641)
- [diethyl phthalate co-treated with Diethylhexyl Phthalate co-treated with diisononyl phthalate co-treated with Dibutyl Phthalate co-treated with diisobutyl phthalate co-treated with butylbenzyl phthalate] affects the expression of SLC36A2 mRNA (PMID 39150890)
- [diethyl phthalate co-treated with Diethylhexyl Phthalate co-treated with diisononyl phthalate co-treated with Dibutyl Phthalate co-treated with diisobutyl phthalate co-treated with butylbenzyl phthalate] affects the expression of SLC38A3 mRNA (PMID 39150890)
- [diethyl phthalate co-treated with Diethylhexyl Phthalate co-treated with diisononyl phthalate co-treated with Dibutyl Phthalate co-treated with diisobutyl phthalate co-treated with butylbenzyl phthalate] affects the expression of SLC38A5 mRNA (PMID 39150890)
- [diethyl phthalate co-treated with Diethylhexyl Phthalate co-treated with diisononyl phthalate co-treated with Dibutyl Phthalate co-treated with diisobutyl phthalate co-treated with butylbenzyl phthalate] affects the expression of SLC5A7 mRNA (PMID 39150890)
- [diethyl phthalate co-treated with Diethylhexyl Phthalate co-treated with diisononyl phthalate co-treated with Dibutyl Phthalate co-treated with diisobutyl phthalate co-treated with butylbenzyl phthalate] affects the expression of SLC6A7 mRNA (PMID 39150890)
- [diethyl phthalate co-treated with Diethylhexyl Phthalate co-treated with diisononyl phthalate co-treated with Dibutyl Phthalate co-treated with diisobutyl phthalate co-treated with butylbenzyl phthalate] affects the expression of SLC7A7 mRNA (PMID 39150890)
- [diethyl phthalate co-treated with Diethylhexyl Phthalate co-treated with diisononyl phthalate co-treated with Dibutyl Phthalate co-treated with diisobutyl phthalate co-treated with butylbenzyl phthalate] affects the expression of SLC7A8 mRNA (PMID 39150890)
- [diethyl phthalate co-treated with Diethylhexyl Phthalate co-treated with diisononyl phthalate co-treated with Dibutyl Phthalate co-treated with diisobutyl phthalate co-treated with butylbenzyl phthalate] affects the expression of SLC8A1 mRNA (PMID 39150890)
- [diethyl phthalate co-treated with Diethylhexyl Phthalate co-treated with diisononyl phthalate co-treated with Dibutyl Phthalate co-treated with diisobutyl phthalate co-treated with butylbenzyl phthalate] affects the expression of SLC9A3R1 mRNA (PMID 39150890)
- [diethyl phthalate co-treated with Diethylhexyl Phthalate co-treated with diisononyl phthalate co-treated with Dibutyl Phthalate co-treated with diisobutyl phthalate co-treated with butylbenzyl phthalate] affects the expression of SLFN2 mRNA (PMID 39150890)
- [diethyl phthalate co-treated with Diethylhexyl Phthalate co-treated with diisononyl phthalate co-treated with Dibutyl Phthalate co-treated with diisobutyl phthalate co-treated with butylbenzyl phthalate] affects the expression of SLIT3 mRNA (PMID 39150890)
- [diethyl phthalate co-treated with Diethylhexyl Phthalate co-treated with diisononyl phthalate co-treated with Dibutyl Phthalate co-treated with diisobutyl phthalate co-treated with butylbenzyl phthalate] affects the expression of SMAD7 mRNA (PMID 39150890)
- [diethyl phthalate co-treated with Diethylhexyl Phthalate co-treated with diisononyl phthalate co-treated with Dibutyl Phthalate co-treated with diisobutyl phthalate co-treated with butylbenzyl phthalate] affects the expression of SMPD3 mRNA (PMID 39150890)
- [diethyl phthalate co-treated with Diethylhexyl Phthalate co-treated with diisononyl phthalate co-treated with Dibutyl Phthalate co-treated with diisobutyl phthalate co-treated with butylbenzyl phthalate] affects the expression of SNN mRNA (PMID 39150890)
- [diethyl phthalate co-treated with Diethylhexyl Phthalate co-treated with diisononyl phthalate co-treated with Dibutyl Phthalate co-treated with diisobutyl phthalate co-treated with butylbenzyl phthalate] affects the expression of SNTB1 mRNA (PMID 39150890)
- [diethyl phthalate co-treated with Diethylhexyl Phthalate co-treated with diisononyl phthalate co-treated with Dibutyl Phthalate co-treated with diisobutyl phthalate co-treated with butylbenzyl phthalate] affects the expression of SOAT1 mRNA (PMID 39150890)
- [diethyl phthalate co-treated with Diethylhexyl Phthalate co-treated with diisononyl phthalate co-treated with Dibutyl Phthalate co-treated with diisobutyl phthalate co-treated with butylbenzyl phthalate] affects the expression of SOCS3 mRNA (PMID 39150890)
- [diethyl phthalate co-treated with Dibutyl Phthalate co-treated with diisobutyl phthalate co-treated with Diethylhexyl Phthalate co-treated with butylbenzyl phthalate co-treated with diisononyl phthalate] results in decreased expression of SOD1 mRNA (PMID 39947446)
- [diethyl phthalate co-treated with Diethylhexyl Phthalate co-treated with Dibutyl Phthalate co-treated with diisononyl phthalate co-treated with diisobutyl phthalate co-treated with butylbenzyl phthalate] results in decreased expression of SOD1 mRNA (PMID 28013214)
- [diethyl phthalate co-treated with Diethylhexyl Phthalate co-treated with diisononyl phthalate co-treated with Dibutyl Phthalate co-treated with diisobutyl phthalate co-treated with butylbenzyl phthalate] affects the expression of SORD mRNA (PMID 39150890)
- [diethyl phthalate co-treated with Diethylhexyl Phthalate co-treated with diisononyl phthalate co-treated with Dibutyl Phthalate co-treated with diisobutyl phthalate co-treated with butylbenzyl phthalate] affects the expression of SOX9 mRNA (PMID 39150890)
- [diethyl phthalate co-treated with Diethylhexyl Phthalate co-treated with diisononyl phthalate co-treated with Dibutyl Phthalate co-treated with diisobutyl phthalate co-treated with butylbenzyl phthalate] affects the expression of SPATA13 mRNA (PMID 39150890)
- [diethyl phthalate co-treated with Diethylhexyl Phthalate co-treated with diisononyl phthalate co-treated with Dibutyl Phthalate co-treated with diisobutyl phthalate co-treated with butylbenzyl phthalate] affects the expression of SPECC1 mRNA (PMID 39150890)
- [bisphenol A co-treated with Diethylhexyl Phthalate co-treated with Dibutyl Phthalate co-treated with butylbenzyl phthalate co-treated with diethyl phthalate co-treated with di-n-octyl phthalate co-treated with diisodecyl phthalate co-treated with diisononyl phthalate] results in increased expression of SQLE mRNA (PMID 35739755)
- [diethyl phthalate co-treated with Diethylhexyl Phthalate co-treated with diisononyl phthalate co-treated with Dibutyl Phthalate co-treated with diisobutyl phthalate co-treated with butylbenzyl phthalate] affects the expression of SQLE mRNA (PMID 39150890)
- [diethyl phthalate co-treated with Diethylhexyl Phthalate co-treated with diisononyl phthalate co-treated with Dibutyl Phthalate co-treated with diisobutyl phthalate co-treated with butylbenzyl phthalate] affects the expression of SRPX2 mRNA (PMID 39150890)
- [Diethylhexyl Phthalate co-treated with Dibutyl Phthalate co-treated with diethyl phthalate co-treated with diisobutyl phthalate co-treated with butylbenzyl phthalate co-treated with diisononyl phthalate] results in decreased expression of STAR mRNA (PMID 30802670)
- [Diethylhexyl Phthalate co-treated with diethyl phthalate co-treated with Dibutyl Phthalate co-treated with butylbenzyl phthalate co-treated with diisononyl phthalate co-treated with diisobutyl phthalate] results in decreased expression of STAR mRNA (PMID 34597818)
- [diethyl phthalate co-treated with Dibutyl Phthalate co-treated with Diethylhexyl Phthalate co-treated with butylbenzyl phthalate co-treated with diisobutyl phthalate co-treated with diisononyl phthalate] results in increased expression of STAR mRNA (PMID 37839492)
- [diethyl phthalate co-treated with Dibutyl Phthalate co-treated with diisobutyl phthalate co-treated with Diethylhexyl Phthalate co-treated with butylbenzyl phthalate co-treated with diisononyl phthalate] affects the expression of STAR mRNA (PMID 39947446)
- [diethyl phthalate co-treated with Diethylhexyl Phthalate co-treated with Dibutyl Phthalate co-treated with diisononyl phthalate co-treated with diisobutyl phthalate co-treated with butylbenzyl phthalate] results in decreased expression of STAR mRNA (PMID 28013214)
- diisononyl phthalate promotes the reaction [Fluorescein-5-isothiocyanate results in increased phosphorylation of STAT3 protein] (PMID 27863430)
- pyrrolidine dithiocarbamic acid inhibits the reaction [diisononyl phthalate promotes the reaction [Fluorescein-5-isothiocyanate results in increased phosphorylation of STAT3 protein]] (PMID 27863430)
- diisononyl phthalate promotes the reaction [Fluorescein-5-isothiocyanate results in increased phosphorylation of STAT5 protein] (PMID 27863430)
- pyrrolidine dithiocarbamic acid inhibits the reaction [diisononyl phthalate promotes the reaction [Fluorescein-5-isothiocyanate results in increased phosphorylation of STAT5 protein]] (PMID 27863430)
- diisononyl phthalate promotes the reaction [Fluorescein-5-isothiocyanate results in increased phosphorylation of STAT6 protein] (PMID 27863430)
- pyrrolidine dithiocarbamic acid inhibits the reaction [diisononyl phthalate promotes the reaction [Fluorescein-5-isothiocyanate results in increased phosphorylation of STAT6 protein]] (PMID 27863430)
- [diethyl phthalate co-treated with Diethylhexyl Phthalate co-treated with diisononyl phthalate co-treated with Dibutyl Phthalate co-treated with diisobutyl phthalate co-treated with butylbenzyl phthalate] affects the expression of STON2 mRNA (PMID 39150890)
- [diethyl phthalate co-treated with Diethylhexyl Phthalate co-treated with diisononyl phthalate co-treated with Dibutyl Phthalate co-treated with diisobutyl phthalate co-treated with butylbenzyl phthalate] affects the expression of SUCLG2 mRNA (PMID 39150890)
- [diethyl phthalate co-treated with Diethylhexyl Phthalate co-treated with diisononyl phthalate co-treated with Dibutyl Phthalate co-treated with diisobutyl phthalate co-treated with butylbenzyl phthalate] affects the expression of SULF1 mRNA (PMID 39150890)
- [diethyl phthalate co-treated with Diethylhexyl Phthalate co-treated with diisononyl phthalate co-treated with Dibutyl Phthalate co-treated with diisobutyl phthalate co-treated with butylbenzyl phthalate] affects the expression of SYT11 mRNA (PMID 39150890)
- [diethyl phthalate co-treated with Diethylhexyl Phthalate co-treated with diisononyl phthalate co-treated with Dibutyl Phthalate co-treated with diisobutyl phthalate co-treated with butylbenzyl phthalate] affects the expression of TBL1XR1 mRNA (PMID 39150890)
- [diethyl phthalate co-treated with Diethylhexyl Phthalate co-treated with diisononyl phthalate co-treated with Dibutyl Phthalate co-treated with diisobutyl phthalate co-treated with butylbenzyl phthalate] affects the expression of TCHHL1 mRNA (PMID 39150890)
- [diethyl phthalate co-treated with Diethylhexyl Phthalate co-treated with diisononyl phthalate co-treated with Dibutyl Phthalate co-treated with diisobutyl phthalate co-treated with butylbenzyl phthalate] affects the expression of TCP11X2 mRNA (PMID 39150890)
- [diethyl phthalate co-treated with Diethylhexyl Phthalate co-treated with diisononyl phthalate co-treated with Dibutyl Phthalate co-treated with diisobutyl phthalate co-treated with butylbenzyl phthalate] affects the expression of TDRP mRNA (PMID 39150890)
- [diethyl phthalate co-treated with Diethylhexyl Phthalate co-treated with diisononyl phthalate co-treated with Dibutyl Phthalate co-treated with diisobutyl phthalate co-treated with butylbenzyl phthalate] affects the expression of TFRC mRNA (PMID 39150890)
- [diethyl phthalate co-treated with Diethylhexyl Phthalate co-treated with diisononyl phthalate co-treated with Dibutyl Phthalate co-treated with diisobutyl phthalate co-treated with butylbenzyl phthalate] affects the expression of TGFA mRNA (PMID 39150890)
- [bisphenol A co-treated with Diethylhexyl Phthalate co-treated with Dibutyl Phthalate co-treated with butylbenzyl phthalate co-treated with diethyl phthalate co-treated with di-n-octyl phthalate co-treated with diisodecyl phthalate co-treated with diisononyl phthalate] results in decreased expression of TGFB1 mRNA (PMID 35739755)
